Organism: Homo sapiens
Source: CORUM
Cell line: HEK293 cells
Purification: coimmunoprecipitation; pull down; fluorescence microscopy
Reference: PMID 15735747

Subunits (2):
- GNA14 (G protein subunit alpha 14): Guanine nucleotide-binding protein subunit alpha-14
- ARHGEF1 (Rho guanine nucleotide exchange factor 1): Rho guanine nucleotide exchange factor 1

Complex: ARHGEF1-GNA14 complex
The G-protein alpha subunit a13 regulates cell growth and differentiation.
Synonyms: GNA14-p115RhoGEF complex
Functions: cell morphogenesis; cell growth
